EC 1.1.5.3: glycerol-3-phosphate dehydrogenase (BRENDA) (part 1 of 2)
Reaction: sn-glycerol 3-phosphate + a quinone = glycerone phosphate + a quinol
Class: Oxidoreductases > Acting on the CH-OH group of donors > With a quinone or similar compound as acceptor
Synonyms: DsFAD-GPDH, EC 1.1.2.1, EC 1.1.99.5, FAD-dependent glycerol-3-phosphate dehydrogenase, FAD-G3PDH, FAD-glycerol phosphate dehydrogenase, FAD-GPDH, FAD-linked glycerol-3-phosphate dehydrogenase, flavin adenine dinucleotide-dependent glycerol-3-phosphate dehydrogenase, flavin-linked glycerol-3-phosphate ubiquinone oxidoreductase, flavoprotein-dependent glycerol-3-phosphate dehydrogenase, G3PD, GDP, GLPD, GlpO, glycerol-3-phosphate dehydrogenase, glycerol-3-phosphate dehydrogenase 1, glycerol-3-phosphate dehydrogenase 2, glycerol-3-phosphate oxidoreductase, glycerophosphate dehydrogenase, GmGPDH12, GPD1, GPD2, GPDH, mGPDH, mitochondrial glycerol-3-phosphate dehydrogenase, mitochondrial sn-glycerol 3-phosphate dehydrogenase, mtG3PDH, putG3PDH, SDP6, sn-glycerol 3-phosphate dehydrogenase, sn-glycerol-3-phosphate dehydrogenase, ZmGPDH6
KEGG pathways: Biosynthesis of secondary metabolites; Glycerophospholipid metabolism
MetaCyc pathways: 1,3-propanediol biosynthesis (engineered); C20,20 CDP-archaeol biosynthesis; C25,25 CDP-archaeol biosynthesis; CDP-diacylglycerol biosynthesis I; CDP-diacylglycerol biosynthesis II; CDP-diacylglycerol biosynthesis III; glucosylglycerol biosynthesis; glycerol degradation I; glycerol-3-phosphate shuttle; glycerol-3-phosphate to cytochrome bo oxidase electron transfer; glycerol-3-phosphate to fumarate electron transfer; glycerol-3-phosphate to hydrogen peroxide electron transport; glycerophosphodiester degradation; nitrate reduction IX (dissimilatory); nitrate reduction X (dissimilatory, periplasmic); phosphatidate biosynthesis (yeast)
BRENDA pathways: degradation of sugar alcohols

Protein in Rattus norvegicus: studied in [Beleznai 1988, Beleznai 1989, Beleznai 1990, MacDonald 1996, Rauchova 2012, Rauchova 2014]; Gpd2 (P35571) [Denton 2009, Mracek 2013, Orr 2014]; Gpd2 (P35571) (Wistar rats) [Clarke 2018]
Natural substrates and products in Rattus norvegicus: sn-glycerol 3-phosphate + acceptor -> glycerone phosphate + reduced acceptor (key enzyme of the glycerol phosphate shuttle) [MacDonald 1996]; sn-glycerol 3-phosphate + oxidized coenzyme Q -> glycerone phosphate + reduced coenzyme Q [Rauchova 2012]; sn-glycerol 3-phosphate + coenzyme Q0 -> dihydroxyacetone phosphate + reduced coenzyme Q0 [Mracek 2013]; sn-glycerol 3-phosphate + coenzyme Q1 -> dihydroxyacetone phosphate + reduced coenzyme Q1 [Mracek 2013]; sn-glycerol 3-phosphate + a quinone -> glycerone phosphate + a quinol [Rauchova 2014]; sn-glycerol 3-phosphate + ubiquinone => glycerone phosphate + ubiquinol [Orr 2014]; sn-glycerol 3-phosphate + a quinone -> glycerone phosphate + a quinol (the enzyme converts cytosolic glycerol-3-phosphate to dihydroxyacetone phosphate, feeding electrons directly from the cytosolic side of the mitochondrial inner membrane to the CoQ-pool within the inner membrane) [Clarke 2018]
Substrates and products in Rattus norvegicus: sn-glycerol 3-phosphate + vitamin K3 -> glycerone phosphate + reduced vitamin K3 [Beleznai 1988, Beleznai 1989]; distinct binding sites on the mitochondrial L-glycerol-3-phosphate dehydrogenase for hydrophobic and hydrophilic electron acceptors in vitro [Beleznai 1989]; sn-glycerol 3-phosphate + phenazine methosulfate -> glycerone phosphate + reduced phenazine methosulfate [Beleznai 1989]; usage of an assay method specific for superoxide/H2O2 production by mGPDH [Orr 2014]; sn-glycerol 3-phosphate + 2,6-dichlorophenolindophenol -> ? [Orr 2014]; sn-glycerol 3-phosphate + ubiquinone => glycerone phosphate + ubiquinol (the ubiquinone-linked reaction catalyzed by mGPDH is irreversible) [Orr 2014]; sn-glycerol 3-phosphate + a quinone -> glycerone phosphate + a quinol [Clarke 2018]
Cofactors in Rattus norvegicus: coenzyme Q [Rauchova 2012]; FAD [Mracek 2013, Rauchova 2014]; ubiquinone [Orr 2014]
Metals and ions in Rattus norvegicus: Ca2+ (0.7 mM required for half-maximal activation of activity with 2,6-dichlorophenolindophenol in euthyroid rats, 0.002 mM required for half-maximal activation of activity with vitamin K3 in euthyroid rats. Ca2+ causes an alteration in the conformation of the enzyme) [Beleznai 1988]; Mg2+ (activates) [Beleznai 1988, Mracek 2013]; Ca2+ (activates) [Beleznai 1990, MacDonald 1996, Mracek 2013]; Ca2+ (causes a conformational change of both the soluble and membrane-embedded enzyme) [Beleznai 1990]; Ca2+ lowers KM-value for glycerol phosphate [Denton 2009]; Cd2+ (activates) [Mracek 2013]; Mn2+ (activates) [Mracek 2013]; Ca2+ (the enzyme (mGPDH) activity is allosterically activated by calcium. In isolated brown adipose tissue mitochondria mGPDH enzyme activity is maximal at free calcium ion concentrations in the 350 nM-1000 nM range) [Clarke 2018]
Activators (+) in Rattus norvegicus: cardiolipin (when functioning with hydrophobic electron acceptor essential in both leaflets of the membrane) [Beleznai 1989]; sodium oleate (activates) [Beleznai 1990]; cytochrome c (role of cyt c in activation of glycerol-3-phosphate and succinate oxidation in frozenthawed mitochondria) [Rauchova 2012]
Inhibitors (-) in Rattus norvegicus: adriamycin (significant inhibition of reaction with hydrophobic electron acceptors, coenzyme Q or vitamin K3) [Beleznai 1989]; Digitonin (strong inhibition, the activity is recovered to 148% of control values by the addition of exogenous synthetic analog of CoQ idebenone, i.e. hydroxydecylubiquinone, and cytochrome c. The compound also strongly activates glycerol-3-phosphate oxidation inhibited by endogenous or added free fatty acids) [Rauchova 2012]; D-glyceraldehyde 3-phosphate [Mracek 2013]; D-glycerol phosphate [Mracek 2013]; D-phosphoglyceric acid [Mracek 2013]; L-Glyceraldehyde 3-phosphate [Mracek 2013]; palmitoyl-CoA [Mracek 2013]; alpha-tocopheryl succinate [Rauchova 2014]; 4-(4-chloroanilino)-4-oxobutanoic acid [Orr 2014]; 4-(4-methylanilino)-4-oxobutanoic acid [Orr 2014]; 4-(hexylamino)-4-oxobutanoic acid [Orr 2014]; 4-[3-(1H-benzimidazol-2-yl)anilino]-4-oxobutanoic acid [Orr 2014]; 4-[4-(1,3-benzothiazol-2-yl)anilino]-4-oxobutanoic acid [Orr 2014]; 4-[4-(1,3-benzoxazol-2-yl)anilino]-4-oxobutanoic acid [Orr 2014]; 4-[4-(1H-benzimidazol-2-yl)anilino]-4-oxobutanoic acid (mixed type inhibition, potent and selective inhibitor) [Orr 2014]; 4-[4-(1H-naphtho[2,3-d]imidazol-2-yl)anilino]-4-oxobutanoic acid (mixed type inhibition) [Orr 2014]; 4-[4-(5-methyl-1H-benzimidazol-2-yl)anilino]-4-oxobutanoic acid [Orr 2014]; 4-[4-[5-(3-carboxypropanamido)-1H-benzimidazol-2-yl]anilino]-4-oxobutanoic acid [Orr 2014]; 4-[4-[5-(cyclohexa-2,4-diene-1-carbonyl)-1H-benzimidazol-2-yl]anilino]-4-oxobutanoic acid [Orr 2014]; glyceraldehyde 3-phosphate (about 80% inhibition at 2.5 mM, glyceraldehyde 3-phosphate is not a specific inhibitor of mGPDH but also alters succinate oxidation) [Orr 2014]; glycerone phosphate (product inhibition) [Orr 2014]; methyl 4-(4-methylanilino)-4-oxobutanoate [Orr 2014]; screening and identification of cell-permeant small-molecule inhibitors of mGPDH (iGP) discovered through small-molecule screening. Structure-activity analysis identifies a core benzimidazole-phenyl-succinamide structure as being essential to inhibition of mGPDH while modifications to the benzimidazole ring system modulate both potency and off-target effects. The iGPs penetrate cellular membranes. Inhibitor selectivity, and effects of the inhibitors on kinetics of mGPDH, overview [Orr 2014]; N-[4-(1H-naphtho[2,3-d]imidazol-2-yl)phenyl]butanamide [Orr 2014]; N-[4-(5,6-dihydro-1H-benzimidazol-2-yl)phenyl]-2-oxopropanamide [Orr 2014]; N-[4-(5,6-dihydro-1H-benzimidazol-2-yl)phenyl]-3-methylbutanamide [Orr 2014]
Inhibitors (-) in Rattus norvegicus: N-[4-(5,6-dihydro-1H-benzimidazol-2-yl)phenyl]-4-ethoxybenzamide [Orr 2014]; N-[4-(5,6-dihydro-1H-benzimidazol-2-yl)phenyl]cyclopropanecarboxamide [Orr 2014]; N-[4-(5,6-dihydro-1H-benzimidazol-2-yl)phenyl]furan-2-carboxamide [Orr 2014]
Ki in Rattus norvegicus: inhibition kinetics of iGP-1 and iGP-5 [Orr 2014]
KM in Rattus norvegicus: 0.4 mM for glycerol 3-phosphate (enzyme from testis and pancreatic islets, in presence of saturating concentrations of free Ca2+) [MacDonald 1996]; 2.5 mM for glycerol 3-phosphate (enzyme from pancreatic islets, in absence of free calcium) [MacDonald 1996]; 3.2 mM for glycerol 3-phosphate (enzyme from testis in absence of free calcium) [MacDonald 1996]; the calcium-sensitive EF-hand domain of the enzyme lowers the Km for glycerol 3-phosphate as physiological levels of free calcium rise [Orr 2014]
Function in Rattus norvegicus: metabolism (the enzyme is a very important enzyme of intermediary metabolism and as a component of glycerophosphate shuttle it functions at the crossroads of glycolysis, oxidative phosphorylation and fatty acid metabolism) [Mracek 2013]; physiological function (mitochondrial sn-glycerol 3-phosphate dehydrogenase (mGPDH) is a ubiquinone-linked enzyme in the mitochondrial inner membrane best characterized as part of the glycerol phosphate shuttle that transfers reducing equivalents from cytosolic NADH into the mitochondrial electron transport chain) [Orr 2014]; physiological function (the enzyme converts cytosolic glycerol-3-phosphate to dihydroxyacetone phosphate, feeding electrons directly from the cytosolic side of the mitochondrial inner membrane to the CoQ-pool within the inner membrane) [Clarke 2018]
Localisation in Rattus norvegicus: mitochondrion [Beleznai 1988, Beleznai 1989, Beleznai 1990, Mracek 2013, Rauchova 2014, Clarke 2018]; mitochondrion (inner mitochondrial membrane. The mature protein has three transmembrane helices. The first membrane-spanning region coincides with the FAD site and thus this site is placed within the membrane. The calcium-binding region lies outside the membrane exposed to the cytosolic environment) [MacDonald 1996]; mitochondrial inner membrane [Rauchova 2012]; mitochondrial inner membrane (the active site of mGPDH faces the mitochondrial intermembrane space, as does its calcium-sensitive EF-hand domain) [Orr 2014]
Source tissue in Rattus norvegicus: liver [Beleznai 1988, Beleznai 1989, Beleznai 1990, Mracek 2013]; pancreas [MacDonald 1996]; testis [MacDonald 1996]; liver (very low activity) [Rauchova 2012]; thyroid gland [Rauchova 2012]; brown adipose tissue [Rauchova 2014, Clarke 2018]; hindlimb [Orr 2014]; skeletal muscle [Orr 2014]
Post-translational modification in Rattus norvegicus: ubiquitination (mitochondrial sn-glycerol 3-phosphate dehydrogenase is a ubiquinone-linked enzyme) [Orr 2014]
Subunits in Rattus norvegicus: monomer (1 * 74000, calculated from amino acid sequence) [Mracek 2013]
Molecular weight in Rattus norvegicus: 74000 Da [Mracek 2013]
pH optimum in Rattus norvegicus: 7.4 (assay at) [Rauchova 2012]
Temperature optimum in Rattus norvegicus: 30 °C (assay at) [Rauchova 2012]; 37 °C (assay at) [Orr 2014]
Names used in Rattus norvegicus: FAD-glycerol phosphate dehydrogenase [Denton 2009]; flavoprotein-dependent glycerol-3-phosphate dehydrogenase [Rauchova 2012]; glycerol-3-phosphate oxidoreductase [Rauchova 2012]; GPDH [Rauchova 2012]; mGPDH [Mracek 2013, Rauchova 2014, Orr 2014, Clarke 2018]; mitochondrial glycerol-3-phosphate dehydrogenase [Mracek 2013]; FAD-linked glycerol-3-phosphate dehydrogenase [Rauchova 2014, Clarke 2018]; mitochondrial sn-glycerol 3-phosphate dehydrogenase [Orr 2014]; sn-glycerol 3-phosphate dehydrogenase [Orr 2014]

Protein in Mus musculus: Gpd2 (Q64521) [Koza 1996, Kota 2010, Orr 2014]; studied in [Sato 2014]
Natural substrates and products in Mus musculus: sn-glycerol 3-phosphate + ubiquinone => glycerone phosphate + ubiquinol [Orr 2014]
Substrates and products in Mus musculus: sn-glycerol 3-phosphate + menadione -> glycerone phosphate + reduced menadione [Kota 2010]; usage of an assay method specific for superoxide/H2O2 production by mGPDH [Orr 2014]; sn-glycerol 3-phosphate + 2,6-dichlorophenolindophenol -> ? [Orr 2014]; sn-glycerol 3-phosphate + ubiquinone => glycerone phosphate + ubiquinol (the ubiquinone-linked reaction catalyzed by mGPDH is irreversible) [Orr 2014]
Cofactors in Mus musculus: FAD [Koza 1996, Kota 2010]; ubiquinone [Orr 2014]
Metals and ions in Mus musculus: Ca2+ (activated by Ca2+) [Koza 1996]
Inhibitors (-) in Mus musculus: 4-(4-chloroanilino)-4-oxobutanoic acid [Orr 2014]; 4-(4-methylanilino)-4-oxobutanoic acid [Orr 2014]; 4-(hexylamino)-4-oxobutanoic acid [Orr 2014]; 4-[3-(1H-benzimidazol-2-yl)anilino]-4-oxobutanoic acid [Orr 2014]; 4-[4-(1,3-benzothiazol-2-yl)anilino]-4-oxobutanoic acid [Orr 2014]; 4-[4-(1,3-benzoxazol-2-yl)anilino]-4-oxobutanoic acid [Orr 2014]; 4-[4-(1H-benzimidazol-2-yl)anilino]-4-oxobutanoic acid (mixed type inhibition, potent and selective inhibitor) [Orr 2014]; 4-[4-(1H-naphtho[2,3-d]imidazol-2-yl)anilino]-4-oxobutanoic acid (mixed type inhibition) [Orr 2014]; 4-[4-(5-methyl-1H-benzimidazol-2-yl)anilino]-4-oxobutanoic acid [Orr 2014]; 4-[4-[5-(3-carboxypropanamido)-1H-benzimidazol-2-yl]anilino]-4-oxobutanoic acid [Orr 2014]; 4-[4-[5-(cyclohexa-2,4-diene-1-carbonyl)-1H-benzimidazol-2-yl]anilino]-4-oxobutanoic acid [Orr 2014]; glyceraldehyde 3-phosphate (about 80% inhibition at 2.5 mM, glyceraldehyde 3-phosphate is not a specific inhibitor of mGPDH but also alters succinate oxidation) [Orr 2014]; glycerone phosphate (product inhibition) [Orr 2014]; methyl 4-(4-methylanilino)-4-oxobutanoate [Orr 2014]; screening and identification of cell-permeant small-molecule inhibitors of mGPDH (iGP) discovered through small-molecule screening. Structure-activity analysis identifies a core benzimidazole-phenyl-succinamide structure as being essential to inhibition of mGPDH while modifications to the benzimidazole ring system modulate both potency and off-target effects. The iGPs penetrate cellular membranes. Inhibitor selectivity, and effects of the inhibitors on kinetics of mGPDH, overview [Orr 2014]; N-[4-(1H-naphtho[2,3-d]imidazol-2-yl)phenyl]butanamide [Orr 2014]; N-[4-(5,6-dihydro-1H-benzimidazol-2-yl)phenyl]-2-oxopropanamide [Orr 2014]; N-[4-(5,6-dihydro-1H-benzimidazol-2-yl)phenyl]-3-methylbutanamide [Orr 2014]; N-[4-(5,6-dihydro-1H-benzimidazol-2-yl)phenyl]-4-ethoxybenzamide [Orr 2014]; N-[4-(5,6-dihydro-1H-benzimidazol-2-yl)phenyl]cyclopropanecarboxamide [Orr 2014]; N-[4-(5,6-dihydro-1H-benzimidazol-2-yl)phenyl]furan-2-carboxamide [Orr 2014]
Ki in Mus musculus: inhibition kinetics of iGP-1 and iGP-5 [Orr 2014]; 0.0007 mM for 4-[4-(1H-naphtho[2,3-d]imidazol-2-yl)anilino]-4-oxobutanoic acid (pH not specified in the publication, 37°C) [Orr 2014]; 0.0095 mM for 4-[4-(1H-benzimidazol-2-yl)anilino]-4-oxobutanoic acid (pH not specified in the publication, 37°C) [Orr 2014]
IC50 in Mus musculus: 0.0007-0.001 mM for 4-[4-(1H-naphtho[2,3-d]imidazol-2-yl)anilino]-4-oxobutanoic acid (pH not specified in the publication, 37°C) [Orr 2014]; 0.003 mM for 4-[4-[5-(cyclohexa-2,4-diene-1-carbonyl)-1H-benzimidazol-2-yl]anilino]-4-oxobutanoic acid (pH not specified in the publication, 37°C) [Orr 2014]; 0.005 mM for 4-[4-(5-methyl-1H-benzimidazol-2-yl)anilino]-4-oxobutanoic acid (pH not specified in the publication, 37°C) [Orr 2014]; 0.0063-0.008 mM for 4-[4-(1H-benzimidazol-2-yl)anilino]-4-oxobutanoic acid (pH not specified in the publication, 37°C) [Orr 2014]; 0.015 mM for 4-[4-(1,3-benzothiazol-2-yl)anilino]-4-oxobutanoic acid (pH not specified in the publication, 37°C) [Orr 2014]; 0.02 mM for 4-[4-(1,3-benzoxazol-2-yl)anilino]-4-oxobutanoic acid (pH not specified in the publication, 37°C) [Orr 2014]; 0.05 mM for 4-[3-(1H-benzimidazol-2-yl)anilino]-4-oxobutanoic acid (pH not specified in the publication, 37°C) [Orr 2014]; 0.08 mM for N-[4-(5,6-dihydro-1H-benzimidazol-2-yl)phenyl]furan-2-carboxamide (pH not specified in the publication, 37°C) [Orr 2014]
KM in Mus musculus: the calcium-sensitive EF-hand domain of the enzyme lowers the Km for glycerol 3-phosphate as physiological levels of free calcium rise [Orr 2014]
Function in Mus musculus: malfunction (in the absence of Gpd2, hyperactivation and acrosome reaction are significantly altered, and a few changes in protein tyrosine phosphorylation are observed during sperm capacitation. The testicular size of Gpd2-deficient animals is about 10% smaller than in wild type animals. Gpd2-null animals show a 4% reduction in tubular diameter and about 10% reduction in numbers of both spermatocytes and spermatids per seminiferous tubule) [Kota 2010]; physiological function (GPD2 enables tyrosine phosphorylation during sperm capacitation. GPD2 activity is required for reactive oxygen species generation in mouse spermatozoa during capacitation) [Kota 2010]; malfunction (despite the widespread expression of the enzyme, mGPDH-knockout mice display relatively mild phenotypes beyond weaning. These include decreased body mass and decreased white fat mass) [Orr 2014]; physiological function (mitochondrial sn-glycerol 3-phosphate dehydrogenase (mGPDH) is a ubiquinone-linked enzyme in the mitochondrial inner membrane best characterized as part of the glycerol phosphate shuttle that transfers reducing equivalents from cytosolic NADH into the mitochondrial electron transport chain) [Orr 2014]
Expression in Mus musculus: up-regulated (enzyme expression is induced by ethanol) [Sato 2014]
Localisation in Mus musculus: mitochondrion (nuclear-encoded enzyme associated with the inner mitochondrial membrane) [Koza 1996]; mitochondrion (the enzyme is localized to the outer membrane of the mitochondria facing the cytoplasm) [Kota 2010]; mitochondrial inner membrane (the active site of mGPDH faces the mitochondrial intermembrane space, as does its calcium-sensitive EF-hand domain) [Orr 2014]
Source tissue in Mus musculus: brain [Koza 1996, Orr 2014]; brown adipose tissue (glycerol-3-phosphate dehydrogenase protein levels and enzyme activity are highest in brown adipose tissue) [Koza 1996]; pancreatic islet [Koza 1996]; testis [Koza 1996]; spermatozoon [Kota 2010]; liver [Sato 2014]; brain cortex [Orr 2014]
Post-translational modification in Mus musculus: phosphoprotein (GPD2 is tyrosine phosphorylated only in capacitated spermatozoa of wild type mice) [Kota 2010]; ubiquitination (mitochondrial sn-glycerol 3-phosphate dehydrogenase is a ubiquinone-linked enzyme) [Orr 2014]
Molecular weight in Mus musculus: 80000 Da (SDS-PAGE) [Kota 2010]
Temperature optimum in Mus musculus: 37 °C (assay at) [Orr 2014]
pI in Mus musculus: 6.7-7.1 (isoelectric focusing) [Kota 2010]
Names used in Mus musculus: glycerol-3-phosphate dehydrogenase [Koza 1996]; GPDH [Koza 1996]; glycerol-3-phosphate dehydrogenase 2 [Kota 2010]; GPD2 [Kota 2010]; glycerol-3-phosphate dehydrogenase 1 [Sato 2014]; GPD1 [Sato 2014]; mGPDH [Orr 2014]; mitochondrial sn-glycerol 3-phosphate dehydrogenase [Orr 2014]; sn-glycerol 3-phosphate dehydrogenase [Orr 2014]

Protein in Escherichia coli: studied in [Weiner 1972, Schryvers 1981, Schryvers 1978, Robinson 1980]; glpD (P13035) [Yeh 2008]
Substrates and products in Escherichia coli: sn-glycerol 3-phosphate + phenazine methosulfate -> glycerone phosphate + reduced phenazine methosulfate [Weiner 1972, Schryvers 1981, Schryvers 1978]; sn-glycerol 3-phosphate + methylene blue -> glycerone phosphate + reduced methylene blue [Schryvers 1981, Schryvers 1978]; sn-glycerol 3-phosphate + 2,6-dichlorophenolindophenol -> glycerone phosphate + reduced 2,6-dichlorophenylindophenol [Schryvers 1978]; sn-glycerol 3-phosphate + ferricyanide -> glycerone phosphate + ferrocyanide [Schryvers 1978, Robinson 1980]; sn-glycerol 3-phosphate + menadione -> glycerone phosphate + reduced menadione [Schryvers 1978]; sn-glycerol 3-phosphate + phenazine methosulfate -> glycerone phosphate + reduced phenazine methosulfate (phenazine methosulfate coupled 3-(4,5-dimethylthiazolyl-2)-2,5-diphenyltetrazolium bromide reduction assay) [Robinson 1980]; glyceraldehyde-3-phosphate + NAD(P)+ -> ? (crystal structure with complexed substrate analogue is determined) [Yeh 2008]; glyceric acid 2-phosphate + NAD(P)+ -> ? (crystal structure with complexed substrate analogue is determined) [Yeh 2008]; phosphoenolpyruvate + NAD(P)+ -> ? (crystal structure with complexed substrate analogue is determined) [Yeh 2008]; sn-glycerol 3-phosphate + NAD(P)+ -> glycerone phosphate + NAD(P)H + H+ [Yeh 2008]
Cofactors in Escherichia coli: FAD (contains FAD as coenzyme) [Weiner 1972]; FAD (contains 1 mol of noncovalently bound FAD per dimer) [Schryvers 1981]; FAD (contains 0.4 mol of FAD per protein monomer of 58000 Da) [Schryvers 1978]; FAD [Yeh 2008]
Metals and ions in Escherichia coli: Iron (contains 2 mol of non-heme iron per dimer) [Schryvers 1981]; Ca2+ [Schryvers 1978]
Activators (+) in Escherichia coli: FAD (stimulates the reaction with phenazine methosulfate and methylene blue. 20% increase in activity of the reaction with phenazine methosulfate with a half-maximal concentration of 200 nM) [Schryvers 1981]; FMN (stimulates the reaction with phenazine methosulfate. 6fold increase in activity with a half-maximal concentration of 0.13 mM) [Schryvers 1981]; detergent (detergent-depleted enzyme requires exogenous phospholipid or nondenaturing detergent for activity) [Schryvers 1978]; Phospholipid (detergent-depleted enzyme requires exogenous phospholipid or nondenaturing detergent for activity) [Schryvers 1978]
Inhibitors (-) in Escherichia coli: K3PO4 (non-competitive) [Weiner 1972]; 1,10-phenanthroline [Schryvers 1981, Schryvers 1978]; DTNB [Schryvers 1981]; FMN (reaction with methylene blue) [Schryvers 1981]; PCMB [Schryvers 1981, Schryvers 1978]; D-2-Phosphoglyceric acid [Schryvers 1978]; D-3-phosphoglyceric acid [Schryvers 1978]; dihydroxyacetone phosphate [Schryvers 1978]; NEM [Schryvers 1978]; phosphoenolpyruvate [Schryvers 1978]; Phosphoglycolic acid [Schryvers 1978]; Cu2+ (specifically inhibits phenazine methosulfate coupled 3-(4,5-dimethylthiazolyl-2)-2,5-diphenyltetrazolium bromide reduction assay) [Robinson 1980]; Zn2+ (specifically inhibits ferricyanide reduction assay) [Robinson 1980]; glyceraldehyde-3-phosphate (competitive inhibitor) [Yeh 2008]; glyceric acid 2-phosphate (competitive inhibitor) [Yeh 2008]; phosphoenolpyruvate (competitive inhibitor) [Yeh 2008]
KM in Escherichia coli: 0.8 mM for DL-glycerol 3-phosphate [Weiner 1972]; 0.1 mM for glycerol 3-phosphate (in absence of exogenous FMN) [Schryvers 1981]; 0.339 mM for glycerol 3-phosphate (in presence of exogenous FMN) [Schryvers 1981]; 1.9 mM for DL-glycerol 3-phosphate (with phenazine methosulfate coupled with 3-(4,5-dimethylthiazolyl-2)-2,5-diphenyltetrazolium bromide as electron acceptor) [Robinson 1980]; 10.2 mM for DL-glycerol 3-phosphate (with ferricyanide as electron acceptor) [Robinson 1980]
kcat in Escherichia coli: 33.3 s-1 for glycerol 3-phosphate [Schryvers 1981]
Localisation in Escherichia coli: membrane [Weiner 1972, Schryvers 1978]; membrane (associated with membrane) [Schryvers 1981]
Subunits in Escherichia coli: dimer (2 * 35000, SDS-PAGE) [Weiner 1972]; dimer (1 * 43000 + 1 * 62000, SDS-PAGE) [Schryvers 1981]; dimer (2 * 58000, SDS-PAGE) [Schryvers 1978]; dimer (crystal structure) [Yeh 2008]
Molecular weight in Escherichia coli: 35000 Da (2 * 35000, SDS-PAGE) [Weiner 1972]; 80000 Da (gel filtration) [Weiner 1972]; 43000 Da (1 * 43000 + 1 * 62000, SDS-PAGE) [Schryvers 1981]; 62000 Da (1 * 43000 + 1 * 62000, SDS-PAGE) [Schryvers 1981]; 93500 Da (equilibrium sedimentation) [Schryvers 1981]; 58000 Da (2 * 58000, SDS-PAGE) [Schryvers 1978]; 130000 Da (gel filtration) [Schryvers 1978]
pH optimum in Escherichia coli: 7-9.5 [Schryvers 1978]
Temperature optimum in Escherichia coli: 44 °C [Schryvers 1978]
Storage in Escherichia coli: -70°C, 30% ethylene glycol, stable for at least 1 month [Weiner 1972]; 3°C, 30% ethylene glycol, stable for at least 4 days [Weiner 1972]; -70°C or 4°C, concentrated to 4-10 mg/ml, stable [Schryvers 1981]; 4°C, pH 6.0-8.5, 20% ethylene glycol v/v, 10% loss of activity after 60 h [Schryvers 1981]
Crystal structure in Escherichia coli: crystal structure analysis: GlpD comprises two major domains, a soluble extramembraneous C-terminal cap domain (residues 389-501) and a N-terminal FAD-binding region, consisting of the substrate binding and base regions (residues 1-388). The dimeric enzyme is formed by monomers related by a noncrystallographic 2fold axis of symmetry and the dimer comprises the unique asymmetric unit. Electrostatic surface calculations show distinct regions of highly positive patches, located at the base region of the enzyme. These regions are likely involved with the negatively charged membrane phospholipid head groups. The cap domain, at the opposite side, exhibits highly negatively electrostatic potential, with large hydrophobic patches between these two distal regions of the enzyme, forming membrane interaction and proposed UQ-binding surfaces [Yeh 2008]; structure of the native enzyme and in complex with dihydroxyacetone phosphate (2.1 A) and in separate complexes with substrate analogues, glyceraldehyde-3-phosphate (2.9 A), glyceric acid 2-phosphate (2.3 A), and phosphoenolpyruvate (2.1 A) are determined. Additionally, in complex with ubiquinone analogues, menadione (2.6 A) and 2-n-heptyl-4-hydroxyquinoline N-oxide (2.9 A) [Yeh 2008]
Names used in Escherichia coli: GLPD [Yeh 2008]; sn-glycerol-3-phosphate dehydrogenase [Yeh 2008]

Protein in Sus scrofa: studied in [Dawson 1978, Cottingham 1980, Cottingham 1978, Dawson 1969]
Substrates and products in Sus scrofa: sn-glycerol 3-phosphate + 2,6-dichlorophenolindophenol -> glycerone phosphate + reduced 2,6-dichlorophenylindophenol [Dawson 1978, Cottingham 1980, Cottingham 1978, Dawson 1969]; sn-glycerol 3-phosphate + 2,6-dichlorophenolindophenol <=> glycerone phosphate + reduced 2,6-dichlorophenolindophenol [Dawson 1978]; sn-glycerol 3-phosphate + coenzyme Q0 -> glycerone phosphate + reduced coenzyme Q0 [Dawson 1978, Cottingham 1980, Cottingham 1978]; sn-glycerol 3-phosphate + coenzyme Q1 -> glycerone phosphate + reduced coenzyme Q1 [Dawson 1978, Cottingham 1980, Cottingham 1978]; sn-glycerol 3-phosphate + coenzyme Q10 -> glycerone phosphate + reduced coenzyme Q10 [Dawson 1978]; sn-glycerol 3-phosphate + coenzyme Q2 -> glycerone phosphate + reduced coenzyme Q2 [Dawson 1978, Cottingham 1978]; sn-glycerol 3-phosphate + coenzyme Q6 -> glycerone phosphate + reduced coenzyme Q6 [Dawson 1978]; sn-glycerol 3-phosphate + menadione -> glycerone phosphate + reduced menadione [Dawson 1978]; sn-glycerol 3-phosphate + phenazine methosulfate -> glycerone phosphate + reduced phenazine methosulfate (specific for L-3-glycerophosphate) [Dawson 1978]; sn-glycerol 3-phosphate + 1-methyl-2-decyl-3,4-dimethoxybenzoquinone -> glycerone phosphate + ? [Cottingham 1980]
Cofactors in Sus scrofa: FAD (contains 1 mol of acid-liberatable FAD per 5500000 g of protein) [Dawson 1978]; FAD (contains FAD as coenzyme) [Cottingham 1980, Dawson 1969]; FAD (contains up to 1 nmol of FAD/mg of protein) [Cottingham 1978]; FMN (contains 0.1 nmol of FMN /mg of protein) [Cottingham 1978]
Metals and ions in Sus scrofa: Iron (contains 1 gatom of acid liberatable iron per 310000 g of protein) [Dawson 1978]; Iron (contains iron) [Cottingham 1980, Dawson 1969]; Iron (contains 1 nmol non-heme iron per mg of protein) [Cottingham 1978]
Inhibitors (-) in Sus scrofa: 1,2-Dihydroxybenzene 3,5-disulfonic acid [Dawson 1978]; 1-(2-Thenoyl)-3,3,3-trifluoroacetone [Dawson 1978]; D-3-glycerophosphate [Dawson 1978]; D-3-phosphoglyceric acid [Dawson 1978]; glyceraldehyde 3-phosphate (D-3-glyceraldehyde phosphate; L-3-glyceraldehyde phosphate) [Dawson 1978]; PCMB [Dawson 1978]; glyceraldehyde 3-phosphate [Cottingham 1980]; Chloroquine (inhibits reaction with coenzyme Q1, no inhibition of the reaction with 2,6-dichloroindophenol) [Cottingham 1978]; m-Chlorohydroxamate [Cottingham 1978]; Salicylhydroxamate [Cottingham 1978]; D-3-phosphoglyceric acid (competitive with respect to glycerophosphate) [Dawson 1969]
KM in Sus scrofa: 0.023 mM for coenzyme Q2 [Dawson 1978]; 0.05 mM for coenzyme Q10 [Dawson 1978]; 0.052 mM for coenzyme Q1 [Dawson 1978]; 0.11 mM for coenzyme Q6 [Dawson 1978]; 0.125 mM for 2,6-dichlorophenolindophenol [Dawson 1978]; 0.125 mM for coenzyme Q0 [Dawson 1978]; 6.2 mM for sn-glycerol 3-phosphate (with coenzyme Q10 as electron acceptor) [Dawson 1978]; 10 mM for sn-glycerol 3-phosphate (with 2,6-dichloroindophenol, phenazine methosulfate, coenzyme Q0, coenzyme Q1, coenzyme Q2 or coenzyme Q6 as electron acceptor) [Dawson 1978]; 0.013 mM for coenzyme Q1 [Cottingham 1980]; 0.076 mM for 2,6-dichlorophenolindophenol [Cottingham 1980]
Specific activity in Sus scrofa: 1.15 µmol/min/mg [Dawson 1978, Dawson 1969]; 2.9 µmol/min/mg [Cottingham 1980]
Localisation in Sus scrofa: mitochondrion [Dawson 1978, Cottingham 1980, Cottingham 1978, Dawson 1969]
Source tissue in Sus scrofa: brain [Dawson 1978, Cottingham 1980, Cottingham 1978, Dawson 1969]
Post-translational modification in Sus scrofa: lipoprotein (very low phospholipid content) [Cottingham 1980]
Subunits in Sus scrofa: x * 75000, SDS-PAGE [Cottingham 1980]
Molecular weight in Sus scrofa: 75000 Da (x * 75000, SDS-PAGE) [Cottingham 1980]
pH stability in Sus scrofa: 5.5 (unstable below) [Cottingham 1980]
Stability in Sus scrofa: unstable to repeated freezing and thawing [Dawson 1978, Dawson 1969]
Purification in Sus scrofa: partial [Dawson 1969]

References:
[Dawson 1978] Dawson, A.P.; Thorne, C.J.R. L-3-Glycerophosphate dehydrogenase from pig brain mitochondria (1978), Methods Enzymol., 41B, 254-259.
[Cottingham 1980] Cottingham, I.R.; Ragan, C.I. Purification and properties of L-3-glycerophosphate dehydrogenase from pig brain mitochondria (1980), Biochem. J., 192, 9-18.
[Cottingham 1978] Cottingham, I.R.; Ragan, C.I. Purification and properties of mitochondrial L-3-glycerophosphate-ubiquinone oxidoreductase (1978), Biochem. Soc. Trans., 6, 1307-1310.
[Dawson 1969] Dawson, A.P.; Thorne, C.J.R. Preparation and some properties of L-3-glycerophosphate dehydrogenase from pig brain mitochondria (1969), Biochem. J., 111, 27-34.
[Weiner 1972] Weiner, J.H.; Heppel, L.A. Purification of the membrane-bound and pyridine nucleotide-independent L-glycerol 3-phosphate dehydrogenase from Escherichia coli (1972), Biochem. Biophys. Res. Commun., 47, 1360-1365.
[Schryvers 1981] Schryvers, A.; Weiner, J.H. The anaerobic sn-glycerol-3-phosphate dehydrogenase of Escherichia coli. Purification and characterization (1981), J. Biol. Chem., 256, 9959-9965.
[Schryvers 1978] Schryvers, A.; Lohmeier, E.; Weiner, J.H. Chemical and functional properties of the native and reconstituted forms of the membrane-bound, aerobic glycerol-3-phosphate dehydrogenase of Escherichia coli (1978), J. Biol. Chem., 253, 783-788.
[Robinson 1980] Robinson, J.J.; Weiner, J.H. The effect of amphipaths on the flavin-linked aerobic glycerol-3-phosphate dehydrogenase from Escherichia coli (1980), Can. J. Biochem., 58, 1172-1178.
[Beleznai 1988] Beleznai, Z.; Szalay, L.; Jancsik, V. Ca2+ and Mg2+ as modulators of mitochondrial L-glycerol-3-phosphate dehydrogenase (1988), Eur. J. Biochem., 170, 631-636.
[Beleznai 1989] Beleznai, Z.; Jancsik, V. Role of cardiolipin in the functioning of mitochondrial L-glycerol-3-phosphate dehydrogenase (1989), Biochem. Biophys. Res. Commun., 159, 132-139.
[Beleznai 1990] Beleznai, Z.; Amler, E.; Jancsik, V.; Rauchova, H.; Drahota, Z. Incorporation of mitochondrial L-glycerol-3-phosphate dehydrogenase into liposomes; effect of sodium oleate and calcium ions (1990), Biochim. Biophys. Acta, 1018, 72-76.
[MacDonald 1996] MacDonald, M.J.; Brown, L.J. Calcium activation of mitochondrial glycerol phosphate dehydrogenase restudied (1996), Arch. Biochem. Biophys., 326, 79-84.
[Yeh 2008] Yeh, J.I.; Chinte, U.; Du, S. Structure of glycerol-3-phosphate dehydrogenase, an essential monotopic membrane enzyme involved in respiration and metabolism (2008), Proc. Natl. Acad. Sci. USA, 105, 3280-3285.
[Koza 1996] Koza, R.A.; Kozak, U.C.; Brown, L.J.; Leiter, E.H.; MacDonald, M.J.; Kozak, L.P. Sequence and tissue-dependent RNA expression of mouse FAD-linked glycerol-3-phosphate dehydrogenase (1996), Arch. Biochem. Biophys., 336, 97-104.
[Denton 2009] Denton, R. Regulation of mitochondrial dehydrogenases by calcium ions (2009), Biochim. Biophys. Acta, 1787, 1309-1316.
[Kota 2010] Kota, V.; Rai, P.; Weitzel, J.M.; Middendorff, R.; Bhande, S.S.; Shivaji, S. Role of glycerol-3-phosphate dehydrogenase 2 in mouse sperm capacitation (2010), Mol. Reprod. Dev., 77, 773-783.
[Rauchova 2012] Rauchova, H.; Vokurkova, M.; Drahota, Z. Idebenone-induced recovery of glycerol-3-phosphate and succinate oxidation inhibited by digitonin (2012), Physiol. Res., 61, 259-265.
[Sato 2014] Sato, T.; Morita, A.; Mori, N.; Miura, S. The role of glycerol-3-phosphate dehydrogenase 1 in the progression of fatty liver after acute ethanol administration in mice (2014), Biochem. Biophys. Res. Commun., 444, 525-530.
[Mracek 2013] Mracek, T.; Drahota, Z.; Houstek, J. The function and the role of the mitochondrial glycerol-3-phosphate dehydrogenase in mammalian tissues (2013), Biochim. Biophys. Acta, 1827, 401-410.
[Rauchova 2014] Rauchova, H.; Vokurkova, M.; Drahota, Z. Inhibition of mitochondrial glycerol-3-phosphate dehydrogenase by alpha-tocopheryl succinate (2014), Int. J. Biochem. Cell Biol., 53, 409-413.
[Orr 2014] Orr, A.L.; Ashok, D.; Sarantos, M.R.; Ng, R.; Shi, T.; Gerencser, A.A.; Hughes, R.E.; Brand, M.D. Novel inhibitors of mitochondrial sn-glycerol 3-phosphate dehydrogenase (2014), PLoS ONE, 9, e89938.
[Clarke 2018] Clarke, K.J.; Porter, R.K. The Importance of Calcium ions for determining mitochondrial glycerol-3-phosphate dehydrogenase activity when measuring uncoupling protein 1 (UCP1) function in mitochondria isolated from brown adipose tissue (2018), Methods Mol. Biol., 1782, 325-336 .